Ingenuity Pathway Analysis (IPA)
Whole-Blood Transcriptome Analysis of Feedlot Cattle With and Without Bovine Respiratory Disease. Janelle Jiminez, et al. Front Genet. 2021;12:627623. PMC7982659, F3

Ingenuity Pathway Analysis (IPA). Cell signaling pathways involved in the viral response pathway identified as one of the top disease pathways according to z-score in the comparison between Cluster A animals and Clusters B and C.

Text mining of the figure suggests these Homo sapiens genes: MAP2K5, AREG, TRIM24, EREG, CD28, CEBPA, HBEGF, CSF1, MAP2K1, TGFB1, CSF3, SCAP, CEBPE
